peptide chain release factor 1 (prfA, PA4665); also called rf1

Organism: Pseudomonas aeruginosa PAO1
Location: Cytoplasmic
General function: translational termination
Specific function: translation release factor activity

Gene Ontology
Component: cytoplasm
Function: translation release factor activity
Process: translational termination